A KEGG ortholog group

## Reactions catalysed
ATP + 3-Hydroxy-4-methylanthranilate <=> Diphosphate + (3-Hydroxy-4-methylanthranilyl)adenylate (R11554)

## Functional classification
KEGG Orthology (KO) > Not Included in Pathway or Brite > Unclassified: metabolism > Enzymes with EC numbers
Enzymes > 2. Transferases > 2.7  Transferring phosphorus-containing groups > 2.7.7  Nucleotidyltransferases > 2.7.7.97  this ortholog

This ortholog is 3-hydroxy-4-methylanthranilate adenylyltransferase.
KEGG ortholog K21284
Symbol: acmA, sibE
EC: 2.7.7.97

## Cross-references
COG: COG0318

## References
Pfennig F et al. Molecular characterization of the genes of actinomycin synthetase I and of a 4-methyl-3-hydroxyanthranilic acid carrier protein involved in the assembly of the acylpeptide chain of actinomycin in Streptomyces. J Biol Chem 274:12508-16 (1999) doi:10.1074/jbc.274.18.12508
Giessen TW et al. A four-enzyme pathway for 3,5-dihydroxy-4-methylanthranilic acid formation and incorporation into the antitumor antibiotic sibiromycin. Biochemistry 50:5680-92 (2011) doi:10.1021/bi2006114
